1,2-Propanediol (cpd00453) in ModelSEED biochemistry

formula C3H8O2, charge 0, mass 76.0; SMILES CC(O)CO; InChIKey DNIAPMSPPWPWGF-UHFFFAOYSA-N

Synonyms: 1,2-PDO; 1,2-Propylenglykol; 2-hydroxypropanol; CH3CH(OH)CH2OH; DL-12-Propanediol; HOCH2CH(OH)CH3; HOCH2CH(OH)Me; MeCH(OH)CH2OH

KEGG C00583; MetaCyc DL-12-Propanediol; ChEBI 16997

Formed in:
- 1,2-Propanediol [inside] <=> 1,2-Propanediol [outside] (rxn07921)
- H+ [outside] + 1,2-Propanediol [outside] <=> H+ [inside] + 1,2-Propanediol [inside] (rxn12606)
- H2O + 12-EPOXYPROPANE <=> 1,2-Propanediol (rxn43674)
- NADPH + O2 + H+ + 2-Propanol => H2O + NADP + 1,2-Propanediol (rxn44042)
- H2O + 1,2-Epoxypropane <=> 1,2-Propanediol (rxn54126)
Consumed in:
- NAD + 1,2-Propanediol <=> NADH + H+ + L-Lactaldehyde (rxn01615, EC 1.1.1.77)
- NADP + 1,2-Propanediol <=> NADPH + H+ + L-Lactaldehyde (rxn01617, EC 1.1.1.55)
- 1,2-Propanediol => H2O + Propanal (rxn01709, EC 4.2.1.28)
- NADP + 1,2-Propanediol <=> NADPH + H+ + Lactaldehyde (rxn01879, EC 1.1.1.21)
- NAD + 1,2-Propanediol <=> NADH + H+ + Acetol (rxn40452)